MNXR145448: sterol 14alpha-demethylase

Reaction: formate + 4,4-dimethyl-5alpha-cholesta-8,14,24-trien-3beta-ol + 3 an oxidized flavin + 4 H2O = 3 a reduced flavin + 3 O2 + lanosterol
Not balanced or not checked.
Compounds:
- formate (MNXM39; chebi:15740), CHO2, charge -1, SMILES [H]C(=O)[O-]
- 4,4-dimethyl-5alpha-cholesta-8,14,24-trien-3beta-ol (MNXM726167; chebi:17813), C29H46O, charge 0, SMILES CC(C)=CCC[C@@H](C)[C@H]1CC=C2C3=C(CC[C@@]21C)[C@@]1(C)CC[C@H](O)C(C)(C)[C@@H]1CC3
- an oxidized flavin (MNXM729100; chebi:60531), C12H8N4O2*, charge -1, SMILES [*]N1C2=CC(C)=C(C)C=C2N=C2C(=O)[N-]C(=O)N=C21
- H2O (WATER; mnx:WATER), H2O, charge 0, SMILES [H]O[H]
- a reduced flavin (MNXM728238; chebi:62787), C12H11N4O2*, charge 0, SMILES [*]N1C2=CC(C)=C(C)C=C2NC2=C1NC(=O)NC2=O
- O2 (MNXM735438; chebi:15379), O2, charge 0, SMILES O=O
- lanosterol (MNXM736942; chebi:16521), C30H50O, charge 0, SMILES CC(C)=CCC[C@@H](C)[C@H]1CC[C@@]2(C)C3=C(CC[C@]12C)[C@@]1(C)CC[C@H](O)C(C)(C)[C@@H]1CC3
EC numbers: 1.14.14.154 (sterol 14alpha-demethylase)

The same reaction in each source database:
- MetaCyc RXN3O-130: lanosterol + 3 dioxygen + 3 a reduced [NADPH-hemoprotein reductase] => 4,4-dimethyl-5-alpha-cholesta-8,14,24-trien-3-beta-ol + formate + 3 an oxidized [NADPH-hemoprotein reductase] + 4 H2O + H+
